Pathway figure: Signaling pathway regulation in human schwannomas
Paper: Proteomic screening identifies a YAP-driven signaling network linked to tumor cell proliferation in human schwannomas. Alizée Boin, et al. Neuro Oncol. 2014 Sep;16(9):1196-1209. PMC4136892, Fig. 7
Text mining of the figure suggests these Homo sapiens genes: PDGFRB, GAS6, AXL, NF2

Caption: Model of signaling pathway regulation in human schwannomas. When expressed in Schwann cells, merlin inhibits growth factor receptor delivery at the plasma membrane, as we previously demonstrated (1). Merlin also blocks YAP nuclear accumulation (2) leading to the inhibition of proliferation (3). In schwannomas, where merlin expression is lost (4), YAP accumulates in the nucleus (5) and stimulates the expression of PDGFRß, Her2, Her3, and possibly Axl as well as some of their ligands such as PDGF and Gas6 (6). In the absence of merlin, these receptors accumulate at the cell surface (7) where they stimulate mitogenic signaling pathway (8) proliferation and survival (9). In parallel, Tie2 expression may stimulate the development of new blood vessels (10) contributing to tumor development.
